PAX5
Organism: Homo sapiens
Source: CancerGeneCensus, translocation partner

Members (3):
- ELN, FOXP1, ZNF521